pseudoisocyanine
Mus musculus, Comparative Toxicogenomics Database, MeSH C100254

Effects on cell and tissue processes:
- Benserazide analog affects the reaction [DNM1L protein affects the reaction [pseudoisocyanine inhibits the reaction [[[Dithionite results in increased reduction of Paraquat] which results in increased cellular response to paraquat] which results in increased uptake of Paraquat]]], in Astrocytes, Cell Line, Tumor (PMID 35511227)
- DNM1L protein affects the reaction [pseudoisocyanine inhibits the reaction [[[Dithionite results in increased reduction of Paraquat] which results in increased cellular response to paraquat] which results in increased uptake of Paraquat]], in Astrocytes, Cell Line, Tumor (PMID 35511227)
- pseudoisocyanine inhibits the reaction [[[Dithionite results in increased reduction of Paraquat] which results in increased cellular response to paraquat] which results in increased uptake of Paraquat], in Astrocytes, Cell Line, Tumor (PMID 35511227)
